MetaCyc pathway: N-acetylneuraminate and N-acetylmannosamine degradation II

1 reaction in ModelSEED biochemistry, ordered through shared intermediates.

1. rxn19038 | sialic aldolase | Neu5Ac <=> Pyruvate + N-acetyl-beta-D-mannosamine | EC 4.1.3.3; dG'0 1.7 +/- 0.4 kcal/mol (openTECR)

Classes: N-Acetylneuraminate and N-Acetylmannosamine Degradation; Amine and Polyamine Degradation; Sugar Degradation; Carboxylate Degradation; Carbohydrate Degradation; Degradation/Utilization/Assimilation

Contained in: N-acetylneuraminate and N-acetylmannosamine degradation I; superpathway of N-acetylglucosamine, N-acetylmannosamine and N-acetylneuraminate degradation; superpathway of N-acetylneuraminate degradation